Gradient Descent Optimization in Gene Regulatory Pathways
Gradient Descent Optimization in Gene Regulatory Pathways. Mouli Das, et al. PLoS One. 2010;5(9):e12475. PMC2933224, F4

The optimal regulatory pathway is shown by bold black arrows and the extreme regulatory pathway is shown by white arrows.
